Reaction: (4R,5R)-1,2-dithiane-4,5-diol (MNXM1105777) + dATP (MNXM286) + H2O (WATER) = ATP (MNXM3) + L-1,4-dithiothreitol (MNXM735884)
Mass and charge balanced.
Compounds:
- (4R,5R)-1,2-dithiane-4,5-diol (MNXM1105777; chebi:42147), C4H8O2S2, charge 0, SMILES O[C@H]1CSSC[C@@H]1O
- dATP (MNXM286; chebi:61404), C10H12N5O12P3, charge -4, SMILES NC1=NC=NC2=C1N=CN2[C@H]1C[C@H](O)[C@@H](COP(=O)([O-])OP(=O)([O-])OP(=O)([O-])[O-])O1
- H2O (WATER; mnx:WATER), H2O, charge 0, SMILES [H]O[H]
- ATP (MNXM3; chebi:30616), C10H12N5O13P3, charge -4, SMILES NC1=NC=NC2=C1N=CN2[C@@H]1O[C@H](COP(=O)([O-])OP(=O)([O-])OP(=O)([O-])[O-])[C@@H](O)[C@H]1O
- L-1,4-dithiothreitol (MNXM735884; chebi:42106), C4H10O2S2, charge 0, SMILES O[C@@H](CS)[C@@H](O)CS

The same reaction in each source database:
- SABIO-RK: ATP + 1,4-Dithiothreitol = H2O + dATP + Oxidized dithiothreitol

Names: ribonucleoside-triphosphate reductase (thioredoxin)
EC numbers: 1.17.4.2 (ribonucleoside-triphosphate reductase (thioredoxin))
Source identifiers: SABIO-RK 12235
MetaNetX MNXR131179
